diphyllin
Rattus norvegicus, Comparative Toxicogenomics Database, MeSH C010130

Effects on cell and tissue processes:
- diphyllin inhibits the reaction [maduramicin results in decreased cellular metabolic process], in Myocardium, Cell Line (PMID 37394175)
- diphyllin inhibits the reaction [maduramicin results in increased vacuole organization], in Myocardium, Cell Line, Cytoplasm (PMID 37394175)
